Reaction class: N1a-N1a:C1c+*-*+C1c:*-*
KEGG reaction class RC02854 (atom-type changes at the reaction centre, the different atoms and the matched atoms)

[Substrate-product pairs]
  L-Glutamate / alpha-Amino acid

[Reactions]
  2-Oxo acid + L-Glutamate <=> alpha-Amino acid + 2-Oxoglutarate (R01339)
